OptFlux repository model iTZ479: Riboflavin Metabolism
Organism: Thermotoga maritima MSB8
9 reactions and 5 genes.

1. 3,4-Dihydroxy-2-butanone-4-phosphate synthase (DB4PS), EC 4.1.99.12
   D-Ribulose 5-phosphate => 3,4-dihydroxy-2-butanone 4-phosphate + Formate + H+  (cytoplasm)
   Genes: TM_1826

2. riboflavin synthase (RBFSa), EC 2.5.1.78, 2.5.1.9
   4-(1-D-Ribitylamino)-5-aminouracil + 3,4-dihydroxy-2-butanone 4-phosphate => 6,7-Dimethyl-8-(1-D-ribityl)lumazine + 2 H2O + Phosphate  (cytoplasm)
   Genes: TM_1827 and TM_1825

3. riboflavin synthase (RBFSb), EC 2.5.1.9
   2 6,7-Dimethyl-8-(1-D-ribityl)lumazine => 4-(1-D-Ribitylamino)-5-aminouracil + Riboflavin  (cytoplasm)
   Genes: TM_1827 and TM_1825

4. riboflavin kinase (RBFK), EC 2.7.1.26
   ATP + Riboflavin => ADP + FMN + H+  (cytoplasm)
   Genes: TM_0857

5. FMN adenylyltransferase (FMNAT), EC 2.7.7.2
   ATP + FMN + H+ => FAD + Diphosphate  (cytoplasm)
   Genes: TM_0857

6. GTP cyclohydrolase II (GTPCII)
   GTP + 3 H2O => 2,5-Diamino-6-hydroxy-4-(5'-phosphoribosylamino)-pyrimidine + Formate + 2 H+ + Diphosphate  (cytoplasm)
   Genes: TM_1826

7. diaminohydroxyphosphoribosylaminopyrimidine deaminase (DHPPDA)
   2,5-Diamino-6-hydroxy-4-(5'-phosphoribosylamino)-pyrimidine + H+ + H2O => 5-Amino-6-(5'-phosphoribosylamino)uracil + Ammonium  (cytoplasm)
   Genes: TM_1828

8. 5-amino-6-(5-phosphoribosylamino)uracil reductase (APRAUR), EC 1.1.1.193
   5-Amino-6-(5'-phosphoribosylamino)uracil + H+ + NADPH => 5-Amino-6-(5'-phosphoribitylamino)uracil + NADP+  (cytoplasm)
   Genes: TM_1828

9. pyrimidine phosphatase (PMDPHT), EC 3.1.3.-, 3.1.3.104
   5-Amino-6-(5'-phosphoribitylamino)uracil + H2O => 4-(1-D-Ribitylamino)-5-aminouracil + Phosphate  (cytoplasm)